superpathway of novobiocin biosynthesis

Organisms with evidence: Actinoalloteichus caeruleus, Escherichia coli str. K-12 substr. MG1655, Saccharopolyspora spinosa, Haloferax volcanii, Streptomyces antibioticus, Saccharopolyspora erythraea NRRL 2338, Escherichia coli, Streptomyces sp. KCTC 0041BP, Aneurinibacillus thermoaerophilus, Streptomyces venezuelae, Streptomyces argillaceus, Streptomyces ravidus, Streptomyces fradiae, Streptomyces peucetius subsp. caesius, Sulfurisphaera tokodaii, Micromonospora megalomicea, Streptomyces venezuelae ATCC 10712, Arabidopsis thaliana
Source: MetaCyc
The source copy stores no step order; order and directions below are inferred from shared metabolites.

Reaction steps:
1. a NovH peptidyl-carrier protein + L-tyrosine + ATP => L-tyrosine-S-[NovH protein] + AMP + diphosphate (RXN-14666)
   enzyme: NovH peptidyl-carrier protein [Actinoalloteichus caeruleus], encoded by novH (Q9L9G0)
   follows step 5
2. L-tyrosine-S-[NovH protein] + oxygen + NADPH + H+ => (R)-β-hydroxy-L-tyrosine-S-[NovH protein] + NADP+ + H2O (EC 1.14.13.-; RXN-14663)
   enzyme: L-tyrosine-[NovH-protein] β-hydroxylase [Actinoalloteichus caeruleus], encoded by novI (Q9L9F9); cofactors: heme b
3. (R)-β-hydroxy-L-tyrosine-S-[NovH protein] + NADP+ => β-oxo-L-tyrosine-S-[NovH protein] + NADPH + H+ (EC 1.1.1.-; RXN-14664)
   enzyme: β-hydroxy-L-tyrosine-[NovH] dehydrogenase [Actinoalloteichus caeruleus], encoded by novK (Q9L9F7) + novJ (Q9L9F8)
4. β-oxo-L-tyrosine-S-[NovH protein] + oxygen + NADPH + H+ => 2'-hydroxy-β-oxo-L-tyrosine-S-[NovH protein] + NADP+ + H2O (EC 1.14.13.-; RXN-14665)
   no enzyme is linked to this step in the database
5. 2'-hydroxy-β-oxo-L-tyrosine-S-[NovH protein] => 3-amino-4,7-dihydroxy-coumarin + a NovH peptidyl-carrier protein + H+ (RXN-14548)
   no enzyme is linked to this step in the database
6. prephenate + NAD+ => 3-(4-hydroxyphenyl)pyruvate + CO2 + NADH (EC 1.3.1.12; PREPHENATEDEHYDROG-RXN)
   enzyme: prephenate dehydrogenase [Actinoalloteichus caeruleus], encoded by novF (Q9L9G2)
   enzyme: prephenate dehydrogenase [Escherichia coli], encoded by tyrA (b2600); inhibited by L-tyrosine (competitive); located in cytosol
7. prenyl diphosphate + 3-(4-hydroxyphenyl)pyruvate => diphosphate + 3-dimethylallyl-4-hydroxyphenylpyruvate (EC 2.5.1.111; RXN-14631)
   enzyme: 4-hydroxyphenylpyruvate dimethylallyl transferase [Actinoalloteichus caeruleus], encoded by novQ (Q9L9F1); activated by Mg2+
8. 3-dimethylallyl-4-hydroxyphenylpyruvate + oxygen => 3-dimethylallyl-4-hydroxymandelate + CO2 (EC 1.13.11.83; RXN-14671)
   enzyme: 3-dimethylallyl-4-hydroxyphenylpyruvate oxygenase [Actinoalloteichus caeruleus], encoded by novR (Q9L9F0); cofactors: Fe2+
9. 3-dimethylallyl-4-hydroxymandelate + oxygen => 3-dimethylallyl-4-hydroxybenzoate + CO2 + H2O (EC 1.13.12.23; RXN-14670)
   enzyme: 3-dimethylallyl-4-hydroxymandelate oxygenase [Actinoalloteichus caeruleus], encoded by novR (Q9L9F0); cofactors: Fe2+
10. ATP + 3-dimethylallyl-4-hydroxybenzoate + 3-amino-4,7-dihydroxy-coumarin => 8-demethylnovobiocic acid + AMP + diphosphate + H+ (EC 6.3.1.15; RXN-14547)
   enzyme: 8-demethylnovobiocate synthase [Actinoalloteichus caeruleus], encoded by novL (Q9L9F6); cofactors: Mg2+
   follows step 5
11. S-adenosyl-L-methionine + 8-demethylnovobiocic acid => S-adenosyl-L-homocysteine + novobiocic acid + H+ (EC 2.1.1.284; RXN-14543)
   enzyme: 8-demethylnovobiocic acid C8-methyltransferase [Actinoalloteichus caeruleus], encoded by novO (Q9L9F3)
12. dTTP + α-D-glucopyranose 1-phosphate + H+ => dTDP-α-D-glucose + diphosphate (EC 2.7.7.24; DTDPGLUCOSEPP-RXN)
   enzyme: dTDP-glucose pyrophosphorylase [Escherichia coli], encoded by rffH (b3789); located in cytosol
   enzyme: glucose-1-phosphate thymidylyltransferase [Saccharopolyspora spinosa], encoded by gtt (Q93EK1)
   enzyme: glucose-1-phosphate thymidylyltransferase [Haloferax volcanii], encoded by agl11 (HVO_2057)
   enzyme: glucose-1-phosphate thymidylyltransferase [Streptomyces antibioticus], encoded by oleS (Q9RR29)
   enzyme: glucose-1-phosphate thymidylyltransferase [Saccharopolyspora erythraea], encoded by rfbA (A4FPS2)
   enzyme: glucose-1-phosphate thymidylyltransferase [Escherichia coli], encoded by rmlA (Q6E7F3)
   enzyme: glucose-1-phosphate thymidylyltransferase [Streptomyces sp. KCTC 0041BP], encoded by gerD (Q331R2)
   enzyme: glucose-1-phosphate thymidylyltransferase [Aneurinibacillus thermoaerophilus], encoded by rmlA (Q6T1W3)
   enzyme: glucose-1-phosphate thymidylyltransferase [Streptomyces venezuelae], encoded by desIII (Q9ZGH2), jadQ
   enzyme: glucose-1-phosphate thymidylyltransferase [Actinoalloteichus caeruleus], encoded by novV (Q9L9E6)
   enzyme: dTDP-glucose pyrophosphorylase [Escherichia coli], encoded by rfbA (b2039); cofactors: Mg2+; inhibited by UDP-D-glucose (competitive), diphosphate, dTDP-β-L-rhamnose, dTDP-α-D-glucose; located in cytosol
   enzyme: glucose-1-phosphate thymidylyltransferase, gene not recorded
   enzyme: glucose-1-phosphate thymidylyltransferase [Streptomyces argillaceus], encoded by mtmD (Q194R4)
   enzyme: glucose-1-phosphate thymidylyltransferase [Streptomyces ravidus], encoded by ravd (D1H0J0)
   enzyme: glucose-1-phosphate thymidylyltransferase [Streptomyces fradiae], encoded by tylA1 (Q54143)
   enzyme: glucose-1-phosphate thymidylyltransferase [Streptomyces peucetius subsp. caesius], encoded by dnmL (C6K8M0)
   enzyme: glucose-1-phosphate thymidylyltransferase [Sulfolobus tokodaii], encoded by ST0452 (STK_04520); cofactors: Mg2+
   enzyme: glucose-1-phosphate thymidylyltransferase [Micromonospora megalomicea], encoded by megL
13. dTDP-α-D-glucose => H2O + dTDP-4-dehydro-6-deoxy-α-D-glucopyranose (EC 4.2.1.46; DTDPGLUCDEHYDRAT-RXN)
   enzyme: dTDP-glucose 4,6-dehydratase [Streptomyces sp. KCTC 0041BP], encoded by gerE (Q331R3); cofactors: NAD+
   enzyme: dTDP-glucose 4,6-dehydratase [Escherichia coli], encoded by rmlB (Q6E7F4)
   enzyme: dTDP-glucose 4,6-dehydratase [Aneurinibacillus thermoaerophilus], encoded by rmlB (Q6T1W2)
   enzyme: dTDP-glucose 4,6-dehydratase [Streptomyces venezuelae], encoded by desIV (Q9ZGH3), jadT (Q939Q5)
   enzyme: dTDP-glucose 4,6-dehydratase [Actinoalloteichus caeruleus], encoded by novT (Q9L9E8)
   enzyme: dTDP-glucose 4,6-dehydratase, gene not recorded
   enzyme: dTDP-glucose 4,6-dehydratase [Streptomyces fradiae], encoded by tylA2 (Q54144)
   enzyme: dTDP-glucose 4,6-dehydratase [Escherichia coli], encoded by rfbB (b2041); cofactors: NAD+; inhibited by R'C(R)SH, dTDP-6-deoxy-α-D-glucose (competitive); located in cytosol
   enzyme: dTDP-glucose 4,6-dehydratase [Streptomyces argillaceus], encoded by mtmE (Q194R3)
   enzyme: dTDP-D-glucose 4,6-dehydratase [Streptomyces peucetius subsp. caesius], encoded by dnmM (Q9R5L1); cofactors: NAD+
   enzyme: dTDP-glucose 4,6-dehydratase [Streptomyces ravidus], encoded by ravE (D1H0J1); cofactors: NAD+
   enzyme: dTDP-glucose 4,6-dehydratase [Streptomyces antibioticus], encoded by oleE (Q9RR28)
   enzyme: dTDP-glucose-4,6-dehydratase [Haloferax volcanii], encoded by agl12 (HVO_2059)
   enzyme: dTDP-glucose 4,6-dehydratase [Saccharopolyspora erythraea], encoded by gdh (Q54116); cofactors: NAD+; inhibited by dTTP (competitive), dTDP (competitive)
   enzyme: dTDP-glucose 4,6-dehydratase [Escherichia coli], encoded by rffG (b3788); cofactors: NAD+; located in cytosol
   enzyme: dTDP-glucose 4,6-dehydratase [Saccharopolyspora spinosa], encoded by gdh (Q93EK0); activated by NAD+
   enzyme: dTDP-glucose 4,6-dehydratase [Micromonospora megalomicea], encoded by megM
14. dTDP-4-dehydro-6-deoxy-α-D-glucopyranose => dTDP-4-dehydro-β-L-rhamnose (EC 5.1.3.13; DTDPDEHYDRHAMEPIM-RXN)
   enzyme: dTDP-4-dehydrorhamnose 3,5-epimerase [Escherichia coli], encoded by rfbC (b2038); located in cytosol
   enzyme: dTDP-4-dehydrorhamnose 3,5-epimerase [Streptomyces peucetius subsp. caesius], encoded by dnmU (O33707)
   enzyme: dTDP-4-keto-6-deoxyglucose 3,5-epimerase [Saccharopolyspora spinosa], encoded by epi (Q93EK2)
   enzyme: dTDP-4-dehydro-6-deoxy-glucose-3,5-epimerase [Haloferax volcanii], encoded by agl13 (HVO_2056)
   enzyme: dTDP-α-L-rhamnose synthase [Arabidopsis thaliana], encoded by UER1 (At1g63000)
   enzyme: dTDP-4-dehydro-6-deoxy-α-D-glucose 3,5-epimerase [Actinoalloteichus caeruleus], encoded by novW (Q9L9E5)
15. S-adenosyl-L-methionine + dTDP-4-dehydro-β-L-rhamnose => dTDP-4-dehydro-5-methyl-β-L-rhamnose + S-adenosyl-L-homocysteine + H+ (EC 2.1.1.-; RXN-14667)
   enzyme: dTDP-4-dehydro-β-L-rhamnose C5-methyltransferase [Actinoalloteichus caeruleus], encoded by novU (Q9L9E7)
16. dTDP-4-dehydro-5-methyl-β-L-rhamnose + NADH + H+ => dTDP-4-O-demethyl-β-L-noviose + NAD+ (EC 1.1.1.-; RXN-14668)
   enzyme: dTDP-4-dehydro-5-methyl-L-rhamnose 4-ketoreductase [Actinoalloteichus caeruleus], encoded by novS (Q9L9E9); cofactors: Mg2+
17. novobiocic acid + dTDP-4-O-demethyl-β-L-noviose => demethyldecarbamoyl novobiocin + dTDP + H+ (EC 2.4.1.302; RXN-14544)
   enzyme: 4-O-demethyl-L-noviosyl transferase [Actinoalloteichus caeruleus], encoded by novM (Q9L9F5); cofactors: Mn2+; inhibited by dTDP-β-L-rhamnose (competitive)
   follows step 11
18. S-adenosyl-L-methionine + demethyldecarbamoyl novobiocin => S-adenosyl-L-homocysteine + decarbamoylnovobiocin + H+ (EC 2.1.1.285; RXN-14545)
   enzyme: demethyldecarbamoyl novobiocin O-methyltransferase [Actinoalloteichus caeruleus], encoded by novP (Q9L9F2)
19. decarbamoylnovobiocin + carbamoyl phosphate => novobiocin + phosphate (EC 2.1.3.12; RXN-14546)
   enzyme: decarbamoylnovobiocin carbamoyltransferase [Actinoalloteichus caeruleus], encoded by novN (Q9L9F4); cofactors: Mg2+; activated by ATP

Genes (52): novH, novI, novK, novJ, novF, tyrA, novQ, novR, novL, novO, rffH, gtt, agl11, oleS, rfbA, rmlA, gerD, desIII, novV, mtmD, ravd, tylA1, dnmL, ST0452, megL, jadQ, gerE, rmlB, desIV, novT, tylA2, rfbB, jadT, mtmE, dnmM, ravE, oleE, agl12, gdh, rffG, megM, rfbC, dnmU, epi, agl13, UER1, novW, novU, novS, novM, novP, novN

Identifier: PWY-8369
Pathway class: Antibiotic Biosynthesis
Sub-pathways: novobiocin biosynthesis; dTDP-4-O-demethyl-beta-L-noviose biosynthesis; 4-hydroxy-3-prenylbenzoate biosynthesis; 3-amino-4,7-dihydroxy-coumarin biosynthesis
Expected taxonomic range: Actinobacteria
